Caption: Correlation network diagram of the ko00591 pathway (linoleic acid metabolism). (a) The correlation network diagram. (b) The heatmap shows the expression level of correlated genes. (c) The heatmap shows the accumulation level of correlated metabolites.
Paper: Integrated Transcriptome and Metabolome Analysis of Color Change and Low-Temperature Response during Flowering of Prunus mume. Bin Dong, et al. Int J Mol Sci. 2022 Nov;23(21):12831. PMC9658476, F8
Pathway figure: Integrated Transcriptome and Metabolome Analysis of Color Change and Low-Temperature Response during Flowering of Prunus mume
